Text mining of the figure suggests these Homo sapiens genes: PTEN, IRS1, MTOR

Caption: Scheme of possible mechanisms by which autoimmune diseases are mediated by IGF-IGFBP signaling pathways. Immune cell proliferation may be partly dictated by IGF-IGFBP pathway. The inhibition of regulatory immune cells or the control of gene transcription of proinflammatory cytokines may be mediated by IGF-independent pathways such as IGFBP3, TGF-β, and GPCR etc. STAT: Signal transducer and activator of transcription including STAT1, STAT2, STAT3, and STAT4.
Paper: Insulin-Like Growth Factor Binding Proteins in Autoimmune Diseases. Huihua Ding, et al. Front Endocrinol (Lausanne). 2018;9:499. PMC6125368, F2
Pathway figure: Scheme of possible mechanisms by which autoimmune diseases are mediated by IGF-IGFBP signaling pathways
